A human disease entry

[Genes]
* (MKHK1) CREBBP (CREB binding lysine acetyltransferase)
* (MKHK2) EP300 (EP300 lysine acetyltransferase)

[Pathways]
* Notch signaling pathway (hsa04330)
* FoxO signaling pathway (hsa04068)
* Cadherin signaling (hsa04519)

[Networks]
* Epigenetic regulation by Polycomb complexes (nt06523)
* Cadherin signaling (nt06549)

The disease described above: Menke-Hennekam syndrome
KEGG disease H02650
Category: Congenital malformation

Menke-Hennekam syndrome (MKHK) is a novel syndrome caused by mutations in CREBBP and EP300. Although mutations in the same genes cause Rubinstein-Taybi syndrome, MKHK patients didn't show the characteristics typical for Rubinstein-Taybi syndrome. The main characteristics of the MKHK are developmental delay, autistic behavior, short stature, and microcephaly.

[Classification]
* Human diseases in ICD-11 classification > 20 Developmental anomalies > Multiple developmental anomalies or syndromes > LD2F  Syndromes with multiple structural anomalies, without predominant body system involvement
* Pathway-based classification of diseases > Replication, repair and transcription > nt06523  Epigenetic regulation by Polycomb complexes
* Pathway-based classification of diseases > Cellular processes > nt06549  Cadherin signaling

[Cross-references]
* ICD-11: LD2F.1Y
* OMIM: 618332 618333

[References]
* Menke LA et al. Further delineation of an entity caused by CREBBP and EP300 mutations but not resembling Rubinstein-Taybi syndrome. Am J Med Genet A 176:862-876 (2018) PMID:29460469 [CREBBP and EP300]
* Angius A et al. Confirmation of a new phenotype in an individual with a variant in the last part of exon 30 of CREBBP. Am J Med Genet A 179:634-638 (2019) PMID:30737887 [CREBBP]
